Protein: Atf3 (activating transcription factor 3)
Species: Mus musculus
Database: PhosphoSitePlus regulatory sites
Protein type: Transcription factor
UniProt: Q60765

Modified sites with a known effect (1):
- K42 sumoylation: ANLTPFVkEELRFAI | function: protein stabilization; ubiquitination | process: transcription, induced | note: inhibits ubiquitination | PMID 26850942
